Equation: L-serine + NAD(+) + H2O = 3-hydroxypyruvate + NH4(+) + NADH + H(+)
Left side:
- L-serine [L-serine zwitterion]: CHEBI:33384; formula C3H7NO3, charge 0; SMILES [NH3+][C@@H](CO)C(=O)[O-]
- NAD(+) [NAD(1−)]: CHEBI:57540; formula C21H26N7O14P2, charge -1; SMILES NC(=O)c1ccc[n+]([C@@H]2O[C@H](COP(=O)([O-])OP(=O)([O-])OC[C@H]3O[C@@H](n4cnc5c(N)ncnc54)[C@H](O)[C@@H]3O)[C@@H](O)[C@H]2O)c1
- H2O [water]: CHEBI:15377; formula H2O, charge 0; SMILES O
Right side:
- 3-hydroxypyruvate: CHEBI:17180; formula C3H3O4, charge -1; SMILES O=C([O-])C(=O)CO
- NH4(+) [ammonium]: CHEBI:28938; formula H4N, charge 1; SMILES [NH4+]
- NADH [NADH(2−)]: CHEBI:57945; formula C21H27N7O14P2, charge -2; SMILES NC(=O)C1=CN([C@@H]2O[C@H](COP(=O)([O-])OP(=O)([O-])OC[C@H]3O[C@@H](n4cnc5c(N)ncnc54)[C@H](O)[C@@H]3O)[C@@H](O)[C@H]2O)C=CC1
- H(+) [hydron]: CHEBI:15378; formula H, charge 1; SMILES [H+]
Reaction SMILES (left to right): [NH3+][C@@H](CO)C(=O)[O-].NC(=O)C1=CC=C[N+]([C@@H]2O[C@H](COP(=O)([O-])OP(=O)([O-])OC[C@H]3O[C@@H](N4C=NC5=C4N=CN=C5N)[C@H](O)[C@@H]3O)[C@@H](O)[C@H]2O)=C1.[H]O[H]>>O=C([O-])C(=O)CO.[H][N+]([H])([H])[H].NC(=O)C1=CN([C@@H]2O[C@H](COP(=O)([O-])OP(=O)([O-])OC[C@H]3O[C@@H](N4C=NC5=C4N=CN=C5N)[C@H](O)[C@@H]3O)[C@@H](O)[C@H]2O)C=CC1.[H+]
Status: approved, chemically balanced.
Specific form of: an L-alpha-amino acid + NAD(+) + H2O = a 2-oxocarboxylate + NH4(+) + NADH + H(+) (RHEA:10396)

Enzymes curated in Swiss-Prot (1 proteins, 1 organisms):
- Streptomyces virginiae (Streptomyces cinnamonensis): ADK75_29445 (A0A0L8M630; experimental)

Literature: PMID:5972761

Enzyme classification: EC 1.4.1.7, serine 2-dehydrogenase
Gene Ontology function: GO:0050282 L-serine 2-dehydrogenase (NAD+) activity
Cross-references: MetaCyc SERINE-DEHYDROGENASE-RXN; KEGG R00581
Comment: Published in: Itoh, N., Yachi, C. and Kudome, T. Determining a novel NAD+-dependent amine dehydrogenase with a broad substrate range from Streptomyces virginiae IFO 12827: purification and characterization. Journal of Molecular Catalysis B: Enzymatic 10 (2000) 281–290. DOI:10.1016/S1381-1177(00)00111-9
Rhea entry RHEA:20884.
